Docetaxel
Canis lupus familiaris, Comparative Toxicogenomics Database, MeSH D000077143

Interactions in context:
- Docetaxel inhibits the reaction [Calcium Oxalate results in decreased expression of TJP1 protein] (PMID 36349591)

Effects on cell and tissue processes:
- Docetaxel inhibits the reaction [Calcium Oxalate affects tight junction organization], in Kidney (PMID 36349591)
